# GZF1 (GDNF inducible zinc finger protein 1)

Organism: Homo sapiens
Source: CollecTRI
Content: signed transcription factor to target gene interactions collected from curated and text-mined resources

Repressed targets (1):
- HOXA10 (homeobox A10): ExTRI, GEREDB, GOA, TRRUST; PMID 16049025
